MNXR204218: reaction in the MetaNetX namespace

Reaction: S-adenosyl-L-homocysteine (MNXM1102167) + NADP(+) (MNXM5) + Menaquinol (MNXM736186) = S-adenosyl-L-methionine (MNXM1363767) + 2-Demethylmenaquinone 7 (MNXM1560256) + NADPH (MNXM738702)
Mass and charge balanced.
Compounds:
- S-adenosyl-L-homocysteine (MNXM1102167; chebi:57856), C14H20N6O5S, charge 0, SMILES NC1=NC=NC2=C1N=CN2[C@@H]1O[C@H](CSCC[C@H]([NH3+])C(=O)[O-])[C@@H](O)[C@H]1O
- NADP(+) (MNXM5; chebi:58349), C21H25N7O17P3, charge -3, SMILES NC(=O)C1=CC=C[N+]([C@@H]2O[C@H](COP(=O)([O-])OP(=O)([O-])OC[C@H]3O[C@@H](N4C=NC5=C4N=CN=C5N)[C@H](OP(=O)([O-])[O-])[C@@H]3O)[C@@H](O)[C@H]2O)=C1
- Menaquinol (MNXM736186; sabiorkM:8175), C21H26O2, charge 0, SMILES CC(C)=CCC/C(C)=C/CC1=C(O)C2=CC=CC=C2C(O)=C1C
- S-adenosyl-L-methionine (MNXM1363767; chebi:59789), C15H23N6O5S, charge 1, SMILES C[S+](CC[C@H]([NH3+])C(=O)[O-])C[C@H]1O[C@@H](N2C=NC3=C2N=CN=C3N)[C@H](O)[C@@H]1O
- 2-Demethylmenaquinone 7 (MNXM1560256; vmhM:2dmmq7), C20H22O2, charge 0, SMILES CC(C)=CCC/C(C)=C/CC1=CC(=O)C2=CC=CC=C2C1=O
- NADPH (MNXM738702; chebi:57783), C21H26N7O17P3, charge -4, SMILES NC(=O)C1=CN([C@@H]2O[C@H](COP(=O)([O-])OP(=O)([O-])OC[C@H]3O[C@@H](N4C=NC5=C4N=CN=C5N)[C@H](OP(=O)([O-])[O-])[C@@H]3O)[C@@H](O)[C@H]2O)C=CC1

The same reaction in each source database:
- VMH AMMQT72: Nicotinamide adenine dinucleotide phosphate + S-Adenosyl-L-homocysteine + Menaquinol 7 => Nicotinamide adenine dinucleotide phosphate - reduced + S-Adenosyl-L-methionine + 2-Demethylmenaquinone 7
